Pathway figure: Canonical and non-canonical pathway leading to the activation of NFKB
Paper: Osteoporosis and alzheimer pathology: Role of cellular stress response and hormetic redox signaling in aging and bone remodeling. Carolin Cornelius, et al. Front Pharmacol. 2014;5:120. PMC4050335, FIGURE 3
Automatic matches of the figure's words to Mus musculus gene names (unchecked): Traf3, Traf2, Rel

Caption: Canonical and non-canonical pathway leading to the activation of NF-κB. TRAF3 inhibits activation of the classical NFκB pathway A high level of TRAF3 interferes with the recruitment of TRAF2 to the receptor. In parallel, TRAF3 induces NIK degradation and consequently inhibits the activation of the alternative arm of NFκB. The activation of canonical pathway results in the phosphorylation of IκBαα by the IKK complex, leading to its ubiquitylation and subsequent degradation by the proteasome. The RelA/p50 complex is free to translocate to the nucleus to activate the transcription of target genes. The non-canonical pathway results in the NIK stabilization. In response to receptor crosslinking, TRAFs and cIAP1/2 are recruited to the receptor, where cIAP1/2 ubiquitinates TRAF2 and TRAF3 and stimulates their degradation. Accumulated NIK activates IKKα , which in turn phosphorylates p100, leading to p100 processing to p52, which can lead to the activation of p52-RelB that target distinct κB element and induce the transcription of target genes.
